Automatic matches of the figure's words to Homo sapiens gene names (unchecked): OGT, SIRT1, SIRT6, ME2, ME3, ME1

Caption: Schematic diagram representing interplay between metabolism and epigenetics. The figure represents how distinct metabolic pathways, which includes hexosamine pathway, Krebs cycle, Folate and methionine cycle, contribute to epigenetic remodeling. Abbreviations: DNMT: DNA methyl transferase; GlcNAc: N-acetylglucosamine; HAT: histone acetyltransferases; HMT: histone methyltransferases; NAD+: nicotinamide adenine dinucleotide; OGT: O-GlcNAc transferase; SAM: S-adenosylmethionine; SIRT: sirtuins; TET: ten-eleven translocation methylcytosine dioxygenase; α-KG: alpha ketoglutarate
Paper: Epigenetics and metabolism at the crossroads of stress-induced plasticity, stemness and therapeutic resistance in cancer. Dinoop Ravindran Menon, et al. Theranostics. 2020;10(14):6261-6277. PMC7255038, Figure 3
Pathway figure: Schematic diagram representing interplay between metabolism and epigenetics
